Pathway figure: Illustrations of novel techniques used to detect interactions in the p53 pathway
Paper: Molecular and Biochemical Techniques for Deciphering p53-MDM2 Regulatory Mechanisms. Konstantinos Karakostis, et al. Biomolecules. 2021 Jan;11(1):36. PMC7824699, F1

Caption: Illustrations of novel techniques used to detect interactions in the p53 pathway. (a) Fluorescence cross-correlation spectroscopy (FCS) used to study the p53-MDM2 interaction in living cells. FCS uses proteins that are labelled independently with different fluorescent probes. Analysis of the FCS data examines minute fluctuations in fluorescence intensity induced by a low number of diffusing labelled molecules, caused by spontaneous deviations from the mean in thermal equilibrium in a confocal configuration []. (b) Proximity ligation assay (PLA), used to study the interaction of the p53 mRNA in the RING domain of HDM2 and the formation of the N-terminal HDMX-HDM2 heterodimer. This technique consists of two primary antibodies generated in different species that recognize the proteins of interest and two secondary antibodies that carry oligonucleotide sequences that are ligated and amplified, allowing detection by fluorophores []. (c) Proximity ligation ELISA (PLE) set to investigate the trimeric interaction among MDM2 and the nascent p53 peptide on isolated p53 polysomes (via RPL5 or RPL11). PLE involves three primary antibodies. One capture antibody (i.e., from goat), targeting one binding factor and a set of primary antibodies (from mouse and rabbit), targeting two additional binding factors. Upon capturing the trimeric complex via the capture antibody, recognizing one of the binding partners, signal amplification, and detection is performed following the principles of PLA.
